Organism: Listeria monocytogenes serovar 1/2a (strain ATCC BAA-679 / EGD-e)

Sub-pathway: L-histidine from 5-phospho-alpha-D-ribose 1-diphosphate
Step 1 of 9: ATP phosphoribosyltransferase, gene hisG (lmo0568), UniProt Q8Y9G0, EC 2.4.2.17
  1-(5-phospho-beta-D-ribosyl)-ATP + diphosphate = 5-phospho-alpha-D-ribose 1-diphosphate + ATP [RHEA:18473]
  Location: Cytoplasm
  Function: Catalyzes the condensation of ATP and 5-phosphoribose 1-diphosphate to form N'-(5'-phosphoribosyl)-ATP (PR-ATP). Has a crucial role in the pathway because the rate of histidine biosynthesis seems to be controlled primarily by regulation of HisG enzymatic activity (By similarity).
Step 1 of 9: ATP phosphoribosyltransferase regulatory subunit, gene hisZ (lmo0569), UniProt Q8Y9F9
  Location: Cytoplasm
  Function: Required for the first step of histidine biosynthesis. May allow the feedback regulation of ATP phosphoribosyltransferase activity by histidine (By similarity).
Step 2 of 9: Phosphoribosyl-ATP pyrophosphatase, gene hisE (lmo0561), UniProt Q8Y9G7, EC 3.6.1.31
  1-(5-phospho-beta-D-ribosyl)-ATP + H2O = 1-(5-phospho-beta-D-ribosyl)-5'-AMP + diphosphate + H(+) [RHEA:22828]
  Location: Cytoplasm
Step 3 of 9: Phosphoribosyl-AMP cyclohydrolase, gene hisI (lmo0562), UniProt Q8Y9G6, EC 3.5.4.19
  1-(5-phospho-beta-D-ribosyl)-5'-AMP + H2O = 1-(5-phospho-beta-D-ribosyl)-5-[(5-phospho-beta-D-ribosylamino)methylideneamino]imidazole-4-carboxamide [RHEA:20049]
  Cofactors: Mg(2+), Zn(2+)
  Location: Cytoplasm
  Function: Catalyzes the hydrolysis of the adenine ring of phosphoribosyl-AMP.
  Evidence for the pathway: by sequence model
Step 4 of 9: 1-(5-phosphoribosyl)-5-[(5-phosphoribosylamino)methylideneamino] imidazole-4-carboxamide isomerase, gene hisA (lmo0564), UniProt Q8Y9G4, EC 5.3.1.16
  1-(5-phospho-beta-D-ribosyl)-5-[(5-phospho-beta-D-ribosylamino)methylideneamino]imidazole-4-carboxamide = 5-[(5-phospho-1-deoxy-D-ribulos-1-ylimino)methylamino]-1-(5-phospho-beta-D-ribosyl)imidazole-4-carboxamide [RHEA:15469]
  Location: Cytoplasm
Step 5 of 9: Imidazole glycerol phosphate synthase subunit HisF, gene hisF (lmo0563), UniProt Q8Y9G5, EC 4.3.2.10
  5-[(5-phospho-1-deoxy-D-ribulos-1-ylimino)methylamino]-1-(5-phospho-beta-D-ribosyl)imidazole-4-carboxamide + L-glutamine = D-erythro-1-(imidazol-4-yl)glycerol 3-phosphate + 5-amino-1-(5-phospho-beta-D-ribosyl)imidazole-4-carboxamide + L-glutamate + H(+) [RHEA:24793]
  Location: Cytoplasm
  Function: IGPS catalyzes the conversion of PRFAR and glutamine to IGP, AICAR and glutamate. The HisF subunit catalyzes the cyclization activity that produces IGP and AICAR from PRFAR using the ammonia provided by the HisH subunit (By similarity).
Step 5 of 9: Imidazole glycerol phosphate synthase subunit HisH, gene hisH (lmo0565), UniProt Q8Y9G3, EC 4.3.2.10, 3.5.1.2
  5-[(5-phospho-1-deoxy-D-ribulos-1-ylimino)methylamino]-1-(5-phospho-beta-D-ribosyl)imidazole-4-carboxamide + L-glutamine = D-erythro-1-(imidazol-4-yl)glycerol 3-phosphate + 5-amino-1-(5-phospho-beta-D-ribosyl)imidazole-4-carboxamide + L-glutamate + H(+) [RHEA:24793]
  L-glutamine + H2O = L-glutamate + NH4(+) [RHEA:15889]
  Location: Cytoplasm
  Function: IGPS catalyzes the conversion of PRFAR and glutamine to IGP, AICAR and glutamate. The HisH subunit catalyzes the hydrolysis of glutamine to glutamate and ammonia as part of the synthesis of IGP and AICAR. The resulting ammonia molecule is channeled to the active site of HisF.
  Evidence for the pathway: by sequence model
Step 6 of 9: Imidazoleglycerol-phosphate dehydratase, gene hisB (lmo0566), UniProt Q8Y9G2, EC 4.2.1.19
  D-erythro-1-(imidazol-4-yl)glycerol 3-phosphate = 3-(imidazol-4-yl)-2-oxopropyl phosphate + H2O [RHEA:11040]
  Location: Cytoplasm
  Evidence for the pathway: by sequence model
Step 7 of 9: Histidinol-phosphate aminotransferase, gene hisC (lmo1925), UniProt Q8Y5X8, EC 2.6.1.9
  L-histidinol phosphate + 2-oxoglutarate = 3-(imidazol-4-yl)-2-oxopropyl phosphate + L-glutamate [RHEA:23744]
  Cofactors: pyridoxal 5'-phosphate
  Evidence for the pathway: by sequence model
Step 9 of 9: Histidinol dehydrogenase, gene hisD (lmo0567), UniProt Q8Y9G1, EC 1.1.1.23
  L-histidinol + 2 NAD(+) + H2O = L-histidine + 2 NADH + 3 H(+) [RHEA:20641]
  Cofactors: Zn(2+)
  Evidence for the pathway: by sequence model

Pathway: L-histidine biosynthesis (amino-acid biosynthesis) in Listeria monocytogenes serovar 1/2a (strain ATCC BAA-679 / EGD-e).
